Targeting the Hippo pathway in heart repair
Targeting the Hippo pathway in heart repair. Fansen Meng, et al. Cardiovasc Res. 2022 Jul;118(11):2402-2414. PMC9400419, F2

Post-translational modifications of LATS1/2. (A) LATS1/2 regulation in different physiological processes. Canonical upstream signalling, which phosphorylate and activate LATS1/2 involve high cell density, serum deprivation, and actin depolymerization. (B) Human LATS1/2 domains and major post-translational modifications. LCD, LATS conserved domain; UBA: ubiquitin-associated domain; PR, proline‐rich domain; NTR, N-terminal regulatory domain; AL, activation loop; HM, hydrophobic motif.
